Reaction: N-terminal-glycine (MNXM1091391) + tetradecanoyl-CoA (MNXM1104283) = N-terminal N-tetradecanoylglycyl residue (MNXM163515) + CoA (MNXM727276)
Not balanced or not checked.
Compounds:
- N-terminal-glycine (MNXM1091391; seedM:cpd36354), C2H5NO*, charge 1, SMILES [*]C(=O)C[NH3+]
- tetradecanoyl-CoA (MNXM1104283; chebi:57385), C35H58N7O17P3S, charge -4, SMILES CCCCCCCCCCCCCC(=O)SCCNC(=O)CCNC(=O)[C@H](O)C(C)(C)COP(=O)([O-])OP(=O)([O-])OC[C@H]1O[C@@H](N2C=NC3=C2N=CN=C3N)[C@H](O)[C@@H]1OP(=O)([O-])[O-]
- N-terminal N-tetradecanoylglycyl residue (MNXM163515; chebi:133050), C16H30NO2*, charge 0, SMILES [*]C(=O)CNC(=O)CCCCCCCCCCCCC
- CoA (MNXM727276; chebi:57287), C21H32N7O16P3S, charge -4, SMILES CC(C)(COP(=O)([O-])OP(=O)([O-])OC[C@H]1O[C@@H](N2C=NC3=C2N=CN=C3N)[C@H](O)[C@@H]1OP(=O)([O-])[O-])[C@@H](O)C(=O)NCCC(=O)NCCS

The same reaction in each source database:
- ModelSEED: Myristoyl-CoA + N-terminal-glycine = CoA + H+ + Myristoylated-Glycine-in-Proteins

Names: glycylpeptide N-tetradecanoyltransferase
EC numbers: 2.3.1.97 (glycylpeptide N-tetradecanoyltransferase)
Source identifiers: ModelSEED rxn44075
MetaNetX MNXR185520
